Hoxc13 (MGI:MGI:99560)
GO-CAM causal activity model. Organism: Mus musculus.

Annotated activities:
- Hoxc13 has DNA-binding transcription activator activity, RNA polymerase II-specific [PMID 21191399]
- Hoxc13 has chromatin binding [PMID 21191399]
- Hoxc13 acts causally upstream of or within nail development [PMID 21191399]
- Hoxc13 acts causally upstream of or within anatomical structure morphogenesis [PMID 9420327]
- Hoxc13 acts causally upstream of or within hair follicle development [PMID 21191399]
- Hoxc13 acts causally upstream of or within tongue morphogenesis [PMID 9420327]
- Hoxc13 acts causally upstream of or within hair follicle development (results in development of hair shaft) [PMID 9420327]
- Hoxc13 acts causally upstream of or within anterior/posterior pattern specification (occurs in tail vertebra) [PMID 9420327]
- Hoxc13 acts causally upstream of or within positive regulation of transcription by RNA polymerase II [PMID 21191399]
- Hoxc13 acts causally upstream of or within hair follicle development (results in development of vibrissa hair) [PMID 9420327]
Other statements:
- Hoxc13 (located in nucleus) [PMID 21191399]